Blue light- and temperature-regulated antirepressor BluF (bluF, b1163, UniProt P75990)

Organism: Escherichia coli K-12 MG1655
General function: response to blue light
Specific function: Binds to and releases the BluR repressor from its bound DNA target in a blue light-dependent (470 nm) fashion. A shift to low temperature also triggers a BluF-mediated relief of repression by BluR, suggesting BluF may serve as a thermometer. Blue light may act to increase the affinity of BluF for BluR, allowing it to be released from its operator. The protein has a reversible photocycle, and undergoes structural changes, probably in the EAL domain, in response to light.

Gene Ontology
Function: blue light photoreceptor activity; FAD binding; flavin adenine dinucleotide binding; negative regulation of sequence-specific DNA binding transcription factor activity; protein-chromophore linkage; repressing transcription factor binding; response to blue light